microRNA: mmu-miR-5119
Species: Mus musculus
Database: miRTarBase
Content: experimentally tested microRNA to target interactions; genes are those of the organism named

Repressed targets with strong evidence (1):
- Ido2 (indoleamine 2,3-dioxygenase 2): Luciferase reporter assay, qRT-PCR, Flow cytometry; PMID 32076794

Weak evidence from HITS-CLIP, PMID 21258322 (24):
Pycr1, Tmod2, D930020B18Rik, Tmx4, Rcan3, Zc3h12a, Nhlrc4, Slc7a14, Plekhh1, Gpi1, Mtfmt, Rnf168, Scaf11, Als2cl, Bcas2, Birc5, Ociad2, Loxl2, Kl, Ncbp3, Magt1, Synj2bp, Ttc9c, Trim43b

Weak evidence from HITS-CLIP, PMID 23142080 (3):
- Epyc (epiphycan)
- Foxn3 (forkhead box N3)
- Sv2b (synaptic vesicle glycoprotein 2b)

Weak evidence from HITS-CLIP, PMID 23597149 (2):
Pbx1, Rab11fip1

Weak evidence from HITS-CLIP, PMID 25083871 (11):
Gm5148 Casp8 Camta1 Zer1 Cacna1g Bsn Wdr43 Larp4 Rpl7l1 Ttc39b Ranbp10
